# CNTN2+CNTNAP2
Organism: Homo sapiens
Identifier: complex of Q02246_Q9UHC6

Regulation collected from pathway and interaction resources:
CNTN2 (Contactin-2) acts on CNTN2+CNTNAP2 [CellChatDB, Cellinker; PMID 12975355]

Intercellular roles and location: adhesion, cell adhesion, plasma membrane, receptor